Organism: Sulfurimonas denitrificans (strain ATCC 33889 / DSM 1251) (Thiomicrospira denitrificans (strain ATCC 33889 / DSM 1251))

Sub-pathway: L-methionine from S-methyl-5-thio-alpha-D-ribose 1-phosphate
Step 1 of 6: Methylthioribose-1-phosphate isomerase, gene mtnA (Suden_1971), UniProt Q30P36, EC 5.3.1.23
  5-(methylsulfanyl)-alpha-D-ribose 1-phosphate = 5-(methylsulfanyl)-D-ribulose 1-phosphate [RHEA:19989]
  Function: Catalyzes the interconversion of methylthioribose-1-phosphate (MTR-1-P) into methylthioribulose-1-phosphate (MTRu-1-P).
  Evidence for the pathway: by sequence model

Pathway: L-methionine biosynthesis via salvage pathway (amino-acid biosynthesis) in Sulfurimonas denitrificans (strain ATCC 33889 / DSM 1251) (Thiomicrospira denitrificans (strain ATCC 33889 / DSM 1251)).
